Organism: Homo sapiens
Category: Drug Action

## Compounds and other labels in the diagram
Pyrimethamine

Pathway: Pyrimethamine Drug Metabolism Action Pathway (PW144336)